# MGRN1
Organism: Homo sapiens
Protein name: E3 ubiquitin-protein ligase MGRN1

Ligands in cell-cell communication lists:
1. ASIP (Agouti-signaling protein): listed by CellTalkDB, Cellinker (via LIANA), HPMR (via LIANA), LIANA consensus, LRdb, NicheNet v1, NicheNet v2, OmniPath ligrecextra, iTALK; stimulation; PMID 21460229, 12851328